Reaction: NAME + H(+) = auraviketone
Mass and charge balanced.
Compounds:
- NAME (MNXM1370099; seedM:cpd13429), C21H15O8, charge -1, SMILES COC(=O)CC1=CC2=C(C(=O)C3=C(O)C=CC=C3C2=O)C(O)=C1C([O-])=CC(C)=O
- H(+) (MNXM1; mnx:PROTON), H, charge 1, SMILES [H+]
- auraviketone (MNXM7085; metacycM:CPD-15807), C21H16O8, charge 0, SMILES COC(=O)[C@@H]1C2=C(C(=O)C[C@@]1(C)O)C(O)=C1C(=O)C3=C(C=CC=C3O)C(=O)C1=C2

The same reaction in each source database:
- ModelSEED: NAME = Auraviketone
- ModelSEED: auraviketone = NAME

Names: R06676; auraviketone lyase (decyclizing); aklanonic acid methyl ester cyclase
EC numbers: 5.5.1.23 (aklanonic acid methyl ester cyclase)
Source identifiers: ModelSEED rxn07141, ModelSEED rxn47195
MetaNetX MNXR195950
